Organism: Salmonella dublin (strain CT_02021853)

Sub-pathway: D-glycero-alpha-D-manno-heptose 7-phosphate and D-glycero-beta-D-manno-heptose 7-phosphate from sedoheptulose 7-phosphate
Step 1 of 1: Phosphoheptose isomerase, gene gmhA (SeD_A0340), UniProt B5FJW2, EC 5.3.1.28
  2 D-sedoheptulose 7-phosphate = D-glycero-alpha-D-manno-heptose 7-phosphate + D-glycero-beta-D-manno-heptose 7-phosphate [RHEA:27489]
  Cofactors: Zn(2+)
  Location: Cytoplasm
  Evidence for the pathway: by sequence model

Pathway: D-glycero-D-manno-heptose 7-phosphate biosynthesis (carbohydrate biosynthesis) in Salmonella dublin (strain CT_02021853).
